Relations of Homo sapiens WDTC1 in Comparative Toxicogenomics Database, through Pathway Commons
Gene-to-gene relations here were derived automatically, often by joining two papers through a shared chemical. They need not mean that one gene acts on the other.

WDTC1 is affected by 2,3,7,8-tetrachlorodibenzodioxine [PMID 22298810, 24680724]; Aflatoxin B2 alpha [PMID 30157460]; CGP 52608 [PMID 28238834]; FR900359 [PMID 37730182]; acrylamide [PMID 28959563, 32763439]; aflatoxin B1 [PMID 30157460]; antimycin A [PMID 33512557]; azoxystrobin [PMID 33512557]; benzo[a]pyrene [PMID 27901495]; benzo[e]pyrene [PMID 30157460]; bisphenol A [PMID 29275510, 32156529, 33243503]; deguelin [PMID 33512557]; diazinon [PMID 22964155]; fulvestrant [PMID 31601247]; methapyrilene [PMID 30157460]; methylmercury chloride [PMID 28001369]; paracetamol [PMID 22230336]; picoxystrobin [PMID 33512557]; pyrimidifen [PMID 33512557]; rotenone [PMID 33512557]; thifluzamide [PMID 33512557]; urethane [PMID 28818685]; valproic acid [PMID 17963808, 25979313]; zoledronic acid [PMID 20977926].
WDTC1 is in a complex with RORA.